Gene losses may contribute to subterranean adaptations in naked mole-rat and blind mole-rat
Gene losses may contribute to subterranean adaptations in naked mole-rat and blind mole-rat. Zhizhong Zheng, et al. BMC Biol. 2022;20:44. PMC8851862, F3

Functional convergences of gene losses between NMRs and BMRs in DDR pathway. A part of DNA damage response pathway is represented. Genes highlighted in green and blue are gene losses from NMRs and BMRs, respectively, and the gene highlighted in orange indicates shared gene loss between NMRs and BMRs

Automatic matches of the figure's words to Homo sapiens gene names (unchecked): NUDT16L1, ATM, TP53, SSB, CDK1, CDK6, CDK2, CDK4, ATR, NEK11, CDC25A, RAD51, DNA2
